Organism: Alteromonas mediterranea (strain DSM 17117 / CIP 110805 / LMG 28347 / Deep ecotype)

Member: Bifunctional protein FolD, gene folD (MADE_1005310), UniProt B4RV70, EC 1.5.1.5, 3.5.4.9
  (6R)-5,10-methylene-5,6,7,8-tetrahydrofolate + NADP(+) = (6R)-5,10-methenyltetrahydrofolate + NADPH [RHEA:22812]
  (6R)-5,10-methenyltetrahydrofolate + H2O = (6R)-10-formyltetrahydrofolate + H(+) [RHEA:23700]
  Evidence for the pathway: by sequence model
Member: Serine hydroxymethyltransferase, gene glyA1 (MADE_1005185), UniProt B4RV95, EC 2.1.2.1
  (6R)-5,10-methylene-5,6,7,8-tetrahydrofolate + glycine + H2O = (6S)-5,6,7,8-tetrahydrofolate + L-serine [RHEA:15481]
  Cofactors: pyridoxal 5'-phosphate
  Location: Cytoplasm
  Function: Catalyzes the reversible interconversion of serine and glycine with tetrahydrofolate (THF) serving as the one-carbon carrier. This reaction serves as the major source of one-carbon groups required for the biosynthesis of purines, thymidylate, methionine, and other important biomolecules. Also exhibits THF-independent aldolase activity toward beta-hydroxyamino acids, producing glycine and aldehydes, via a retro-aldol mechanism.
  Evidence for the pathway: by sequence model

Pathway: tetrahydrofolate interconversion (one-carbon metabolism) in Alteromonas mediterranea (strain DSM 17117 / CIP 110805 / LMG 28347 / Deep ecotype).
